Compound: Testosterone isocaproate
KEGG compound C14663
Also called: 17beta-Hydroxyandrost-4-ene-3-one 4-methylvalerate

## Properties
  Formula: C25H38O3
  Exact mass: 386.2821
  Mol weight: 386.5674

## Cross-references
  CAS: 15262-86-9
  PubChem: 17395662
  ChEBI: 35001
  NIKKAJI: J218.390K
